EC 2.5.1.61: hydroxymethylbilane synthase (BRENDA) (part 1 of 3)
Reaction: 4 porphobilinogen + H2O = Hydroxymethylbilane + 4 NH3
Class: Transferases > Transferring alkyl or aryl groups, other than methyl groups > Transferring alkyl or aryl groups, other than methyl groups (only sub-subclass identified to date)
Synonyms: (HMB)-synthase, AN0121.3, EC 4.3.1.8, HemC, hepatic porphobilinogen deaminase, HMB synthase, HMB-S, HMBS, HMBS1a-synthase, HMBS1b-synthase, HMBS2a-synthase, HMBS2b-synthase, human non-erythropoietic PBGD isoform, human PBGD, human porphobilinogen deaminase, hydroxymethylbilane synthase, More, PBG deaminase, PBG-D, PBG-deaminase, PBGD, PGB-D, porphobilinogen ammonia-lyase (polymerizing), porphobilinogen deaminase, pre-uroporphyrinogen synthase, preuroporphyrinogen synthase, preuroporphyrinogen synthetase, synthase, uroporphyrinogen I, uPBGD, UPGI-S, URO-S, urogenI synthase, uroporphyrinogen I synthase, uroporphyrinogen I synthetase, uroporphyrinogen synthase, uroporphyrinogen synthetase
BRENDA pathways: heme metabolism
KEGG pathways: Biosynthesis of secondary metabolites; Microbial metabolism in diverse environments; Porphyrin metabolism
MetaCyc pathways: tetrapyrrole biosynthesis I (from glutamate); tetrapyrrole biosynthesis II (from glycine)

Wright, D.J.; Lim, C.K. Simultaneous determination of hydroxymethylbilane synthase and uroporphyrinogen III synthase in erythrocytes by high-performance liquid chromatography (1983), Biochem. J., 213, 85-88.
Organisms: Homo sapiens
Natural substrates and products: porphobilinogen -> ?
Substrates and products: 4 porphobilinogen -> uroporphyrinogen III + 4 NH3 (in the presence of uroporphyrinogen III cosynthase, EC 4.2.1.75); 4 porphobilinogen + H2O -> hydroxylmethylbilane + 4 NH3
Source tissue: erythrocyte
Application: medicine (a HPLC method for simultaneous determination of porphobilinogen deaminase and uroporphobilinogen III synthase activity. The estimation of porphobilinogen deaminase activity is widely used for the diagnosis of acute intermittent porphyria where the abnormality of the enzyme is the primary genetic defect)
Names used: HMB-S

Frydman, R.B.; Feinstein, G. Studies on porphobilinogen deaminase and uroporphyrinogen III cosynthase from human erythrocytes (1974), Biochim. Biophys. Acta, 350, 358-373.
Organisms: Homo sapiens
Natural substrates and products: porphobilinogen -> ?
Substrates and products: 4 porphobilinogen -> uroporphyrinogen III + 4 NH3 (in the presence of uroporphyrinogen III cosynthase, EC 4.2.1.75); 4 porphobilinogen + H2O -> hydroxylmethylbilane + 4 NH3 (PBG)
Inhibitors (-): 2-methylopsopyrroledicarboxylic acid; Ca2+ (25 mM CaCl2, 90% inhibition); Cd2+ (12 mM, complete inhibition); glycerol (15% inhibits 40% of enzyme activity); isoporphobilinogen; Mg2+ (25 mM, 90% inhibition); N-ethylmaleimide; p-hydroxymercuribenzoate
KM: 0.046 mM for porphobilinogen (porphobilinogen deaminase/uroporphyrinogen III cosynthase enzyme system); 0.051 mM for Hydroxymethylbilane (porphobilinogen deaminase/uroporphyrinogen III cosynthase enzyme system); 0.077 mM for Hydroxymethylbilane; 0.13 mM for porphobilinogen
Source tissue: erythrocyte
Molecular weight: 25000 Da (gel filtration)
pH optimum: 7.4 (phosphate buffer); 8.2 (Tris-HCl buffer)
pH range: 5-9 (pH 5.0: unstable below, pH 9.0 stable above)
Temperature optimum: 45 °C (activity twice that at 37°C)
Thermal stability: 65 °C (15 min, no loss of activity)
Stability: phosphate stabilizes
Storage: -15°C, purified enzyme rapidely loses its activity; 4°C, purified enzyme stable for more than a month
Oxidation stability: photooxidation of the enzyme in the presence of methylene blue, 0.03%, and roes bengal, 0.03%, over a 5 min period, inhibits 90% and 60% of the enzyme activity, respectively
Purification: partial
Names used: porphobilinogen deaminase

Jordan, P.M.; Berry, A. Preuroporphyrinogen, a universal intermediate in the biosynthesis of uroporphyrinogen III (1980), FEBS Lett., 112, 86-88.
Organisms: Cereibacter sphaeroides, Cereibacter sphaeroides NCIB 8253
Protein: N.C.I.B. 8253 [Cereibacter sphaeroides, Cereibacter sphaeroides NCIB 8253]
Natural substrates and products: porphobilinogen -> ? [Cereibacter sphaeroides, Cereibacter sphaeroides NCIB 8253]
Substrates and products: 4 porphobilinogen -> uroporphyrinogen III + 4 NH3 (in the presence of uroporphyrinogen III cosynthase, EC 4.2.1.75) [Cereibacter sphaeroides, Cereibacter sphaeroides NCIB 8253]; 4 porphobilinogen + H2O -> hydroxylmethylbilane + 4 NH3 [Cereibacter sphaeroides, Cereibacter sphaeroides NCIB 8253]
Names used: porphobilinogen deaminase [Cereibacter sphaeroides]; preuroporphyrinogen synthetase [Cereibacter sphaeroides]

Levin, E.Y.; Coleman, D.L. The enzymatic conversion of porphobilinogen to uroporphyrinogen catalyzed by extracts of hematopoietic mouse spleen (1967), J. Biol. Chem., 242, 4248-4253.
Organisms: Mus musculus, Spinacia oleracea
Protein: spinach [Spinacia oleracea]
Natural substrates and products: porphobilinogen -> ? [Mus musculus, Spinacia oleracea]
Substrates and products: 4 porphobilinogen -> uroporphyrinogen III + 4 NH3 (in the presence of uroporphyrinogen III cosynthase, EC 4.2.1.75) [Spinacia oleracea]; 4 porphobilinogen -> uroporphyrinogen III + 4 NH3 (in the presence of uroporphyrinogen III cosynthase, EC 4.2.1.75; product: uroporphyrinogen III cosynthase is more heat-labile than porphobilinogen deaminase. Heat-treatment of the porphobilinogen deaminase/uroporphyrinogen III cosynthase enzyme system forms only 2-4% of uroporphyrinogen III) [Mus musculus]; 4 porphobilinogen + H2O -> hydroxylmethylbilane + 4 NH3 (product: uroporphyrinogen I) [Mus musculus]; 4 porphobilinogen + H2O -> hydroxylmethylbilane + 4 NH3 (product: uroporphyrinogen) [Mus musculus, Spinacia oleracea]
KM: 0.037 mM for porphobilinogen (60°C) [Mus musculus]
Source tissue: spleen [Mus musculus]
Purification: partial [Mus musculus]
Names used: uroporphyrinogen I synthetase [Mus musculus, Spinacia oleracea]

Jordan, P.M.; Shemin, D. Purification and properties of uroporphyrinogen I synthetase from Rhodopseudomonas spheroides (1973), J. Biol. Chem., 248, 1019-1024.
Organisms: Cereibacter sphaeroides
Protein: ATCC 11167
Natural substrates and products: porphobilinogen -> ?
Substrates and products: 4 porphobilinogen -> uroporphyrinogen III + 4 NH3 (in the presence of uroporphyrinogen III cosynthase, EC 4.2.1.75); 4 porphobilinogen + H2O -> hydroxylmethylbilane + 4 NH3
Inhibitors (-): Ca2+ (CaCl2); Fe2+ (0.1 mM FeSO4); Fe3+ (0.1 mM FeCl3); Hg2+ (HgCl2, strong); Iodine; Mg2+ (MgCl2); Mn2+ (MnCl2); N-ethylmaleimide; p-chloromercuribenzoate (strong)
KM: 0.013 mM for Hydroxymethylbilane; 0.02 mM for porphobilinogen (0.1 mM porphobilinogen and 5 mM NaBH4)
Subunits: monomer (1 * 36000, SDS-PAGE in the presence of beta-mercaptoethanol)
Molecular weight: 35500 Da (gel filtration); 36000 Da (1 * 36000, SDS-PAGE in the presence of beta-mercaptoethanol); 39000 Da (sucrose density gradient centrifugation)
pH optimum: 7.6 (phosphate buffer and Tris buffer)
pH range: 6-8 (pH 6.0: enzyme is rapidly and irreversibly inactivated below, pH 8.0: about 50% of maximal activity)
Temperature optimum: 37 °C (assay at)
Thermal stability: 60 °C (during early stages of purification enzyme may be heated with no loss of activity. Inactivation is quite rapid above)
Stability: enzyme is most stable in 0.3 M LiBr, 0.1 M 2-mercaptoethanol, 30% glycerol, 0.15 M Tris chloride, pH 8.0 to 9.0, or 0.3 M (NH4)2SO4
Storage: stored in 0.1 M Tris chloride, pH 8.5, containing 30% glycerol and 0.01 M 2-mercaptoethanol. Under these conditions 50% loss of activity after 3 weeks
Names used: porphobilinogen deaminase; uroporphyrinogen I synthetase

Davies, R.C.; Neuberger, A. Polypyrroles formed from porphobilinogen and amines by uroporphyrinogen synthetase of Rhodopseudomonas spheroides (1973), Biochem. J., 133, 471-492.
Organisms: Bos taurus, Cereibacter sphaeroides, Cereibacter sphaeroides NCIB 8253, Glycine max, Spinacia oleracea, Triticum aestivum
Protein: N.C.I.B. 8253 [Cereibacter sphaeroides, Cereibacter sphaeroides NCIB 8253]; soya-bean [Glycine max]; spinach [Spinacia oleracea]; wheat [Triticum aestivum]
Natural substrates and products: porphobilinogen -> ? [Bos taurus, Triticum aestivum, Cereibacter sphaeroides, Spinacia oleracea, Glycine max, Cereibacter sphaeroides NCIB 8253]
Substrates and products: 4 porphobilinogen -> uroporphyrinogen III + 4 NH3 (in the presence of uroporphyrinogen III cosynthase, EC 4.2.1.75) [Bos taurus, Triticum aestivum, Cereibacter sphaeroides, Spinacia oleracea, Glycine max, Cereibacter sphaeroides NCIB 8253]; 4 porphobilinogen + H2O -> hydroxylmethylbilane + 4 NH3 [Bos taurus, Triticum aestivum, Spinacia oleracea, Glycine max]; 4 porphobilinogen + H2O -> hydroxylmethylbilane + 4 NH3 (product: at pH 8.2) [Cereibacter sphaeroides, Cereibacter sphaeroides NCIB 8253]; 4 porphobilinogen + H2O -> hydroxylmethylbilane + 4 NH3 (product: uroporphyrinogen I) [Cereibacter sphaeroides, Cereibacter sphaeroides NCIB 8253]
Inhibitors (-): aniline [Cereibacter sphaeroides]; Ca2+ [Cereibacter sphaeroides]; hydrazine [Cereibacter sphaeroides]; hydroxylamine [Cereibacter sphaeroides]; methoxyamine [Cereibacter sphaeroides]; methylamine [Cereibacter sphaeroides]; Mg2+ [Cereibacter sphaeroides]; mechanism of inhibition [Cereibacter sphaeroides]; NH4+ [Cereibacter sphaeroides]; opsopyrroledicarboxylic acid (1 mM, 40% inhibition) [Cereibacter sphaeroides]; opsopyrroledicarboxylic acid [Triticum aestivum]
KM: 0.04 mM for porphobilinogen [Cereibacter sphaeroides]
Specific activity: 0.45 µmol/min/mg [Cereibacter sphaeroides]
Source tissue: callus [Bos taurus, Glycine max]; germ [Triticum aestivum]; leaf [Spinacia oleracea]; liver [Bos taurus]
Subunits: monomer (1 * 36000, SDS-PAGE in the presence of beta-mercaptoethanol) [Cereibacter sphaeroides]; monomer (1 * 36000, SDS-PAGE in the presence and in the absence of 2-mercaptoethanol) [Cereibacter sphaeroides]
Molecular weight: 35000 Da (gel filtration) [Cereibacter sphaeroides]; 36000 Da (1 * 36000, SDS-PAGE in the presence of beta-mercaptoethanol) [Cereibacter sphaeroides]; 36000 Da (1 * 36000, SDS-PAGE in the presence and in the absence of 2-mercaptoethanol) [Cereibacter sphaeroides]
pH optimum: 7.8-8 (0.1-0.4 mM porphobilinogen) [Cereibacter sphaeroides]
pH range: 6.5-9.2 (50% of maximal activity at pH 6.5 and pH 9.2) [Cereibacter sphaeroides]
Temperature optimum: 37 °C (assay at) [Cereibacter sphaeroides]
Storage: -20°C, stable for over 1 year [Cereibacter sphaeroides]; 0°C, stable in solution at pH 7.5 and 9.5 for 3 weeks [Cereibacter sphaeroides]
Names used: porphobilinogen deaminase [Cereibacter sphaeroides]; uroporphyrinogen I synthetase [Cereibacter sphaeroides, Spinacia oleracea]; uroporphyrinogen synthetase [Cereibacter sphaeroides]

Miyagi, K.; Kaneshima, M.; Kawakami, J.; Nakada, F.; Petryka, Z.J.; Watson, C.J. Uroporphyrinogen I synthetase from human erythrocytes: Separation, purification, and properties of isoenzymes (1979), Proc. Natl. Acad. Sci. USA, 76, 6172-6176.
Organisms: Bos taurus, Cereibacter sphaeroides, Homo sapiens, Spinacia oleracea
Protein: spinach [Spinacia oleracea]
Natural substrates and products: porphobilinogen -> ? [Homo sapiens, Bos taurus, Cereibacter sphaeroides, Spinacia oleracea]
Substrates and products: 4 porphobilinogen -> uroporphyrinogen III + 4 NH3 (in the presence of uroporphyrinogen III cosynthase, EC 4.2.1.75) [Homo sapiens, Bos taurus, Cereibacter sphaeroides, Spinacia oleracea]; 4 porphobilinogen + H2O -> hydroxylmethylbilane + 4 NH3 [Homo sapiens, Bos taurus, Cereibacter sphaeroides, Spinacia oleracea]
Source tissue: callus (tissue) [Bos taurus]; erythrocyte [Homo sapiens]
Subunits: monomer [Cereibacter sphaeroides]; monomer (1 * 38000, SDS-PAGE, B1) [Homo sapiens]; monomer (1 * 39500, SDS-PAGE, B2 and B3) [Homo sapiens]
Molecular weight: 36000 Da (gel filtration, fraction A and B) [Homo sapiens]; 38000 Da (1 * 38000, SDS-PAGE, B1) [Homo sapiens]; 39500 Da (1 * 39500, SDS-PAGE, B2 and B3) [Homo sapiens]
Storage: purified enzyme loses its activity when it is frozen [Homo sapiens]
Purification: 3 isoenzymes [Homo sapiens]
Names used: porphobilinogen deaminase [Homo sapiens, Cereibacter sphaeroides]; UPGI-S [Homo sapiens]; uroporphyrinogen I synthase [Homo sapiens]

Anderson, P.M.; Desnick, R.J. Purification and properties of uroporphyrinogen I synthase from human erythrocytes (1980), J. Biol. Chem., 255, 1993-1999.
Organisms: Homo sapiens
Natural substrates and products: occurrence of multiple forms of the enzyme. These isomers correspond to the enzyme-substrate intermediates: mono-, di-, tri-, and tetrapyrrole; porphobilinogen -> ?
Substrates and products: 4 porphobilinogen -> uroporphyrinogen III + 4 NH3 (in the presence of uroporphyrinogen III cosynthase, EC 4.2.1.75); 4 porphobilinogen + H2O -> hydroxylmethylbilane + 4 NH3
Inhibitors (-): Ca2+ (0.1 mM CaCl2, 80% inhibition); Cu2+ (1 mM CuSO4, 87% inhibition); Fe2+ (1 mM FeSO4, 58% inhibition); Fe3+ (1 mM FeCl3, 62% inhibition); Hg2+ (0.0004 mM HgCl2, 80% inhibition); Mg2+ (50 mM MgCl2, 55% inhibition); N-ethylmaleimide (1 mM 38% inhibition); p-chloromercuribenzoate (0.002 mM, 74% inhibition); Pb(NO3)2 (0.005 mM, 35% inhibition)
KM: 0.006 mM for porphobilinogen (A and B form)
kcat: 0.25 s-1 for porphobilinogen
Specific activity: enzyme activity is temperature-dependent; 0.038 µmol/min/mg (A form); 0.039 µmol/min/mg (B form)
Source tissue: erythrocyte
Subunits: monomer (1 * 37000, SDS-PAGE, A and B form)
Molecular weight: 36000 Da (gel filtration, A form); 37000 Da (1 * 37000, SDS-PAGE, A and B form); 38000 Da (gel filtration, B form)
pH optimum: 8.2 (A and B form)
pH range: 6-9 (pH 6.0: no activity below, pH 9.0: 50% of maximal activity)
Thermal stability: 56 °C (2h, no loss of activity); 60 °C (2 h, 10% loss of activity)
Storage: -20°C, forms A to E, stable for up to 18 months in 10 mM potassium phosphate buffer, pH 8.0, containing 0.2 mM dithioerythritol; erythrocytes lysates stored in 1 mM potassium phosphate, pH 7.6, containing 0.05% Trition X-100, 1 mM dithiothreitol and 1 mM MgCl2, no or little loss of activity after 1 year
Purification: 5 forms, A: native enzyme, B-E: isomeres corresponding to the enzyme-substrate intermediates
Names used: uroporphyrinogen I synthase

Battersby, A.R.; Fookes, C.J.R.; Matcham, G.W.J.; McDonald, E. Biosynthesis of the pigments of life: formation of the macrocycle (1980), Nature, 285, 17-19.
Organisms: Euglena gracilis, Gallus gallus, Propionibacterium freudenreichii subsp. shermanii
Reaction and mechanism: 4 porphobilinogen + H2O = hydroxymethylbilane + 4 NH3 (mechanism) [Gallus gallus, Euglena gracilis, Propionibacterium freudenreichii subsp. shermanii]
Natural substrates and products: porphobilinogen -> ? [Gallus gallus, Euglena gracilis, Propionibacterium freudenreichii subsp. shermanii]
Substrates and products: 4 porphobilinogen -> uroporphyrinogen III + 4 NH3 (in the presence of uroporphyrinogen III cosynthase, EC 4.2.1.75) [Gallus gallus, Euglena gracilis, Propionibacterium freudenreichii subsp. shermanii]; 4 porphobilinogen + H2O -> hydroxylmethylbilane + 4 NH3 [Gallus gallus, Euglena gracilis, Propionibacterium freudenreichii subsp. shermanii]
Names used: PBG-deaminase [Gallus gallus, Euglena gracilis, Propionibacterium freudenreichii subsp. shermanii]

Shioi, Y.; Nagamine, M.; Kuroki, M.; Sasa, T. Purification by affinity chromatography and properties of uroporphyrinogen I synthetase from Chlorella regularis (1980), Biochim. Biophys. Acta, 616, 300-309.
Organisms: Cereibacter sphaeroides, Chlorella regularis, Chlorella regularis S-50, Spinacia oleracea, Triticum aestivum
Protein: S-50 [Chlorella regularis, Chlorella regularis S-50]; spinach [Spinacia oleracea]; wheat [Triticum aestivum]
Natural substrates and products: porphobilinogen -> ? [Triticum aestivum, Cereibacter sphaeroides, Spinacia oleracea, Chlorella regularis, Chlorella regularis S-50]
Substrates and products: 4 porphobilinogen -> uroporphyrinogen III + 4 NH3 (in the presence of uroporphyrinogen III cosynthase, EC 4.2.1.75) [Triticum aestivum, Cereibacter sphaeroides, Spinacia oleracea, Chlorella regularis, Chlorella regularis S-50]; 4 porphobilinogen + H2O -> hydroxylmethylbilane + 4 NH3 [Triticum aestivum, Spinacia oleracea]; 4 porphobilinogen + H2O -> hydroxylmethylbilane + 4 NH3 (product: uroporphyrinogen I) [Cereibacter sphaeroides, Chlorella regularis, Chlorella regularis S-50]
Inhibitors (-): N-ethylmaleimide [Cereibacter sphaeroides, Triticum aestivum]; N-ethylmaleimide (1 mM, 59% inhibition) [Chlorella regularis]; p-chloromercuribenzoate [Cereibacter sphaeroides]; p-chloromercuribenzoate (0.025 mM, 62% inhibition) [Chlorella regularis]
KM: 0.05 mM for porphobilinogen [Triticum aestivum]; 0.072 mM for porphobilinogen [Spinacia oleracea]; 0.085 mM for Hydroxymethylbilane [Chlorella regularis]; 0.089 mM for porphobilinogen [Chlorella regularis]
Specific activity: 0.0058 µmol/min/mg [Chlorella regularis]
Source tissue: germ [Triticum aestivum]
Subunits: monomer [Cereibacter sphaeroides]; monomer (1 * 33000, calculation from amino acid residues) [Chlorella regularis]
Molecular weight: 33000 Da (1 * 33000, calculation from amino acid residues) [Chlorella regularis]; 35000-36000 Da (gel filtration) [Chlorella regularis]; 38000 Da (sucrose density gradient centrifugation) [Spinacia oleracea]; 40000 Da (gel filtration) [Spinacia oleracea]
pH optimum: 7.4 (both in phosphate buffer and Tris buffer) [Chlorella regularis]; 7.8-8.2 [Cereibacter sphaeroides]; 8.2 [Triticum aestivum]
pH range: 6-9 [Chlorella regularis]
Temperature optimum: 65 °C (24% above the activity at 37°C) [Chlorella regularis]
Temperature range: 20-80 °C (10% of maximal activity at 20°C, 8% of maximal activity at 80°C) [Chlorella regularis]
pH stability: 6-9 (stable between) [Chlorella regularis]
Thermal stability: 65 °C (1 h, little loss of activity) [Chlorella regularis]; 75 °C (13% loss of activity after 1h) [Chlorella regularis]
Names used: uroporphyrinogen I synthetase [Cereibacter sphaeroides, Spinacia oleracea, Chlorella regularis]

Russell, C.S.; Rockwell, P. The effects of sulfhydryl reagents on the activity of wheat germ uroporphyrinogen I synthase (1980), FEBS Lett., 116, 199-202.
Organisms: Triticum aestivum
Protein: wheat
Natural substrates and products: porphobilinogen -> ?
Substrates and products: 4 porphobilinogen -> uroporphyrinogen III + 4 NH3 (in the presence of uroporphyrinogen III cosynthase, EC 4.2.1.75); 4 porphobilinogen + H2O -> hydroxylmethylbilane + 4 NH3 (PBG)
Inhibitors (-): Hg2+ (inhibition by mercury derivates of porphobilinogen, i.e. PBG-Hg, and opsopyrroledicarboxylic acid, i.e. OPD-Hg, is enhanced by porphobilinogen; opsopyrroledicarboxylic acid enhances inhibition by HgCl2); effects of sulfhydryl reagents; N-ethylmaleimide; opsopyrroledicarboxylic acid (i.e. OPD, competitive); p-hydroxymercuribenzoate (i.e. PHMB, inhibition is enhanced by porphobilinogen)
Source tissue: germ
Names used: UPGI-S; urogenI synthase

Williams, D.C.; Morgan, G.S.; McDonald, E.; Battersby, A.R. Purification of porphobilinogen deaminase from Euglena gracilis and studies of its kinetics (1981), Biochem. J., 193, 301-310.
Organisms: Euglena gracilis
Natural substrates and products: in presence of a second enzyme, EC 4.2.1.75, uroporphyrinogen-III synthase, often called co-synthase, the product is cyclized to form uroporphyrinogen-III; porphobilinogen -> ?
Substrates and products: 4 porphobilinogen -> uroporphyrinogen III + 4 NH3 (in the presence of uroporphyrinogen III cosynthase, EC 4.2.1.75); 4 porphobilinogen + H2O -> hydroxylmethylbilane + 4 NH3 (stoichiometry of enzyme reaction)
Specific activity: 0.1 µmol/min/mg
Molecular weight: 41000 Da (gel filtration)
pH range: stoichiometry and kinetic mechanism of the enzyme reaction at different pH values; 6-9 (pH 6.0: 40% of maximal activity, pH 9.0: 35% of maximal activity)
Storage: 0-4°C, less than 5% loss of activity over 10 days
Names used: porphobilinogen deaminase

Williams, D.C. Characterization of the multiple forms of hydroxymethylbilane synthase from rat spleen (1984), Biochem. J., 217, 675-683.
Organisms: Rattus norvegicus
Protein: male wistar rat
Natural substrates and products: porphobilinogen -> ?
Substrates and products: 4 porphobilinogen -> uroporphyrinogen III + 4 NH3 (in the presence of uroporphyrinogen III cosynthase, EC 4.2.1.75); 4 porphobilinogen + H2O -> hydroxylmethylbilane + 4 NH3
Source tissue: erythrocyte; liver; spleen (5 multiple enzyme forms from spleen of phenylhydrazine-treated male rats)
Subunits: monomer (1 * 43000, SDS-PAGE)
Molecular weight: 43000 Da (1 * 43000, SDS-PAGE)
Names used: porphobilinogen deaminase; uroporphyrinogen I synthetase

Farmer, D.J.; Hollebone, B.R. Comparative inhibition of hepatic hydroxymethylbilane synthase by both hard and soft metal cations (1984), Can. J. Biochem. Cell Biol., 62, 49-54.
Organisms: Rattus norvegicus, Rattus norvegicus Sprague-Dawley
Protein: Sprague-Dawley [Rattus norvegicus, Rattus norvegicus Sprague-Dawley]
Natural substrates and products: porphobilinogen -> ? [Rattus norvegicus, Rattus norvegicus Sprague-Dawley]
Substrates and products: 4 porphobilinogen -> uroporphyrinogen III + 4 NH3 (in the presence of uroporphyrinogen III cosynthase, EC 4.2.1.75) [Rattus norvegicus, Rattus norvegicus Sprague-Dawley]; 4 porphobilinogen + H2O -> hydroxylmethylbilane + 4 NH3 [Rattus norvegicus, Rattus norvegicus Sprague-Dawley]
Inhibitors (-): Al3+ [Rattus norvegicus]; Ba2+ [Rattus norvegicus]; Cd2+ (strong) [Rattus norvegicus]; Co2+ [Rattus norvegicus]; Cr3+ (strong) [Rattus norvegicus]; Cu2+ (strong) [Rattus norvegicus]; Fe3+ (strong) [Rattus norvegicus]; Hg2+ (strong) [Rattus norvegicus]; Mg2+ [Rattus norvegicus]; Mn2+ [Rattus norvegicus]; Na+ [Rattus norvegicus]; Ni2+ [Rattus norvegicus]; Pb2+ (strong) [Rattus norvegicus]; UO22+ [Rattus norvegicus]; VO2+ [Rattus norvegicus]; Zn2+ (strong) [Rattus norvegicus]
Source tissue: liver [Rattus norvegicus]
pH optimum: 7.2-7.3 [Rattus norvegicus]
pH range: 6.2-8.4 (pH 6.2: 50% of maximal activity, pH 8.4: 30% of maximal activity) [Rattus norvegicus]
Names used: HMB-S [Rattus norvegicus]

Brown, R.C.; Elder, G.H.; Urquhart, A.J. Purification of hydroxymethylbilane synthase from human erythrocytes (1985), Biochem. Soc. Trans., 13, 1227-1228.
Organisms: Homo sapiens
Natural substrates and products: porphobilinogen -> ?
Substrates and products: 4 porphobilinogen -> uroporphyrinogen III + 4 NH3 (in the presence of uroporphyrinogen III cosynthase, EC 4.2.1.75); 4 porphobilinogen + H2O -> hydroxylmethylbilane + 4 NH3 (product: HMB)
Localisation: cytosol
Source tissue: erythrocyte
Names used: (HMB)-synthase; porphobilinogen deaminase

Helliwell, J.R.; Nieh, Y.P.; Raftery, J.; Cassata, A.; Habash, J.; Carr, P.D.; Ursby, T.; Wulff, M.; Thompson, A.W.; Niemann, A.C.; Haedener, A. Time-resolved structures of hydroxymethylbilane synthase (Lys59Gln mutant) as it is loaded with substrate in the crystal determined by Laue diffraction (1998), J. Chem. Soc. Faraday Trans., 94, 2615-2622.
Organisms: Escherichia coli
Natural substrates and products: porphobilinogen -> ?
Substrates and products: 4 porphobilinogen -> uroporphyrinogen III + 4 NH3 (in the presence of uroporphyrinogen III cosynthase, EC 4.2.1.75); 4 porphobilinogen + H2O -> hydroxylmethylbilane + 4 NH3
Subunits: monomer (enzyme structure)
Names used: HMBS

Hart, G.J.; Abell, C.; Battersby, A.R. Purification, N-terminal amino acid sequence and properties of hydroxymethylbilane synthase (porphobilinogen deaminase) from Escherichia coli (1986), Biochem. J., 240, 273-276.
Organisms: Escherichia coli
Protein: K12, JA 200/pLC 41-4
Natural substrates and products: porphobilinogen -> ?
Substrates and products: 4 porphobilinogen -> uroporphyrinogen III + 4 NH3 (in the presence of uroporphyrinogen III cosynthase, EC 4.2.1.75); 4 porphobilinogen + H2O -> hydroxylmethylbilane + 4 NH3
Subunits: monomer (1 * 39100, SDS-PAGE)
Molecular weight: 39100 Da (1 * 39100, SDS-PAGE)
Names used: porphobilinogen deaminase

Mazzetti, M.B.; Tomio, J.M. Purification and some properties of rat liver uroporphyrinogen I synthase (1988), Anal. Asoc. Quim. Argent., 76, 207-215.
Organisms: Chlorella regularis, Escherichia coli, Homo sapiens, Rattus norvegicus, Spinacia oleracea
Protein: Wistar albino rat [Rattus norvegicus]; spinach [Spinacia oleracea]
Natural substrates and products: third enzyme in the heme biosynthetic pathway [Homo sapiens, Rattus norvegicus]; porphobilinogen -> ? [Escherichia coli, Homo sapiens, Rattus norvegicus, Spinacia oleracea, Chlorella regularis]
Substrates and products: 4 porphobilinogen -> uroporphyrinogen III + 4 NH3 (in the presence of uroporphyrinogen III cosynthase, EC 4.2.1.75) [Escherichia coli, Homo sapiens, Rattus norvegicus, Spinacia oleracea, Chlorella regularis]; 4 porphobilinogen + H2O -> hydroxylmethylbilane + 4 NH3 [Escherichia coli, Homo sapiens, Rattus norvegicus, Spinacia oleracea, Chlorella regularis]
Inhibitors (-): NH4+ [Rattus norvegicus]
KM: 0.017 mM for porphobilinogen (0.1 M phosphate buffer, pH 7.5) [Rattus norvegicus]
Source tissue: liver [Rattus norvegicus]
Molecular weight: 41000 Da (gel filtration) [Rattus norvegicus]
pH optimum: 7.5 (at 37°C) [Rattus norvegicus]
Names used: HMB-S [Escherichia coli, Homo sapiens, Rattus norvegicus]; porphobilinogen deaminase [Escherichia coli, Homo sapiens, Rattus norvegicus]; URO-S [Rattus norvegicus]; uroporphyrinogen I synthase [Homo sapiens, Rattus norvegicus]

Miller, A.D.; Hart, G.J.; Packman, L.C.; Battersby, A.R. Evidence that the pyrromethane cofactor of hydroxymethylbilane synthase (porphobilinogen deaminase) is bound to the protein through the sulphur atom of cysteine-242 (1988), Biochem. J., 254, 915-918.
Organisms: Escherichia coli, Escherichia coli TG1
Protein: TG1 [Escherichia coli, Escherichia coli TG1]
Natural substrates and products: porphobilinogen -> ? [Escherichia coli, Escherichia coli TG1]
Substrates and products: 4 porphobilinogen -> uroporphyrinogen III + 4 NH3 (in the presence of uroporphyrinogen III cosynthase, EC 4.2.1.75) [Escherichia coli, Escherichia coli TG1]; 4 porphobilinogen + H2O -> hydroxylmethylbilane + 4 NH3 [Escherichia coli, Escherichia coli TG1]

Beifuss, U.; Hart, G.J.; Miller, A.D.; Battersby, A.R. 13C-N.M.R. Studies on the pyrromethane cofactor of hydroxymethylbilane synthase (1988), Tetrahedron Lett., 29, 2591-2594.
Organisms: Escherichia coli
Natural substrates and products: porphobilinogen -> ?
Substrates and products: 4 porphobilinogen -> uroporphyrinogen III + 4 NH3 (in the presence of uroporphyrinogen III cosynthase, EC 4.2.1.75); 4 porphobilinogen + H2O -> hydroxylmethylbilane + 4 NH3

Smythe, E.; Williams, D.C. A simple rapid purification scheme for hydroxymethylbilane synthase from human erythrocytes (1988), Biochem. J., 251, 237-241.
Organisms: Homo sapiens
Natural substrates and products: porphobilinogen -> ?
Substrates and products: 4 porphobilinogen -> uroporphyrinogen III + 4 NH3 (in the presence of uroporphyrinogen III cosynthase, EC 4.2.1.75); 4 porphobilinogen + H2O -> hydroxylmethylbilane + 4 NH3
Specific activity: enzyme activity is sharply dependent on pH; 0.04 µmol/min/mg
Source tissue: erythrocyte
Molecular weight: 44000 Da (gel filtration)
pH optimum: 7.6

Lannfelt, L.; Wetterberg, L.; Lilius, L.; Thunell, S.; Joernvall, H.; Pavlu, B.; Wielburski, A.; Gellerfors, P. Porphobilinogen deaminase in human erythrocytes (1989), Scand. J. Clin. Lab. Invest., 49, 677-684.
Organisms: Homo sapiens
Natural substrates and products: third enzyme in the heme biosynthetic pathway; porphobilinogen -> ?
Substrates and products: 4 porphobilinogen -> uroporphyrinogen III + 4 NH3 (in the presence of uroporphyrinogen III cosynthase, EC 4.2.1.75); 4 porphobilinogen + H2O -> hydroxylmethylbilane + 4 NH3
Specific activity: 0.00117 µmol/min/mg; 0.0128 µmol/min/mg (40 kDa enzyme form); 0.0183 µmol/min/mg (42 kDa enzyme form)
Source tissue: lymphoblast
Subunits: monomer (1 * 40000, SDS-PAGE); monomer (1 * 42000, SDS-PAGE); the two enzyme forms can each be separated into three differently charged subforms by Mono Q chromatography
Molecular weight: 40000 Da (1 * 40000, SDS-PAGE); 42000 Da (1 * 42000, SDS-PAGE)
Purification: 2 forms
Names used: HMB-S; PBGD; porphobilinogen deaminase

Sharif, A.; Smith, A.G.; Abell, C. Isolation and characterisation of cDNA clone for chlorophyll synthesis enzyme from Euglena gracilis (1989), Eur. J. Biochem., 184, 353-359.
Organisms: Escherichia coli, Euglena gracilis, Homo sapiens, Rattus norvegicus
Natural substrates and products: third enzyme in the heme biosynthetic pathway [Homo sapiens, Rattus norvegicus, Euglena gracilis]; enzyme from chloroplasts is a nuclear-encoded protein, contains a transit-peptide part for transport across the organelle membrans [Euglena gracilis]; porphobilinogen -> ? [Escherichia coli, Homo sapiens, Rattus norvegicus, Euglena gracilis]
Substrates and products: 4 porphobilinogen -> uroporphyrinogen III + 4 NH3 (in the presence of uroporphyrinogen III cosynthase, EC 4.2.1.75) [Escherichia coli, Homo sapiens, Rattus norvegicus, Euglena gracilis]; 4 porphobilinogen + H2O -> hydroxylmethylbilane + 4 NH3 [Escherichia coli, Homo sapiens, Rattus norvegicus, Euglena gracilis]
Localisation: chloroplast [Euglena gracilis]
Subunits: monomer [Escherichia coli, Homo sapiens, Rattus norvegicus]; monomer (1 * 36927, calculation from sequence of cDNA) [Euglena gracilis]
Molecular weight: 36927 Da (1 * 36927, calculation from sequence of cDNA) [Euglena gracilis]
Names used: HMBS [Escherichia coli]; porphobilinogen deaminase [Escherichia coli, Homo sapiens, Rattus norvegicus, Euglena gracilis]

Haedener, A.; Alefounder, P.; Hart, G.J.; Abell, C.; Battersby, A.R. Investigation of putative active-site lysine residues in C (1990), Biochem. J., 271, 487-491.
Organisms: Escherichia coli
Protein: wild-type TG' recO, mutants K55Q, K59Q, and K55Q-K59Q
Natural substrates and products: porphobilinogen -> ?
Substrates and products: 4 porphobilinogen -> uroporphyrinogen III + 4 NH3 (in the presence of uroporphyrinogen III cosynthase, EC 4.2.1.75); 4 porphobilinogen + H2O -> hydroxylmethylbilane + 4 NH3
Inhibitors (-): NaBH4 (partially inactivates); pyridoxal 5'-phosphate (partially inactivates)
Variants: K55Q (K55Q mutant); K55Q/K59Q (K55Q-K59Q mutant, lower specific activity than the wild-type enzyme); K59Q (K59Q mutant, lower specific activity than the wild-type enzyme)
Names used: porphobilinogen deaminase

Corrigall, A.V.; Meissner, P.N.; Kirsch, R.E. Purification of human erythrocyte porphobilinogen deaminase (1991), S. Afr. Med. J., 80, 294-269.
Organisms: Homo sapiens
Natural substrates and products: third enzyme in the heme biosynthetic pathway; porphobilinogen -> ?
Substrates and products: 4 porphobilinogen -> uroporphyrinogen III + 4 NH3 (in the presence of uroporphyrinogen III cosynthase, EC 4.2.1.75); 4 porphobilinogen + H2O -> hydroxylmethylbilane + 4 NH3
KM: 0.0089 mM for porphobilinogen
Specific activity: 0.0402 µmol/min/mg
Source tissue: lymphoblast
Subunits: monomer (1 * 41000, SDS-PAGE)
Molecular weight: 41000 Da (1 * 41000, SDS-PAGE)
Names used: PBG-deaminase; porphobilinogen deaminase

Spano, A.J.; Timko, M.P. Isolation, characterization and partial amino acid sequence of a chloroplast-localized porphobilinogen deaminase from pea (Pisum sativum L.) (1991), Biochim. Biophys. Acta, 1076, 29-36.
Organisms: Glycine max, Pisum sativum
Protein: soya-bean [Glycine max]; pea [Pisum sativum]
Natural substrates and products: porphobilinogen -> ? [Pisum sativum, Glycine max]
Substrates and products: 4 porphobilinogen -> uroporphyrinogen III + 4 NH3 (in the presence of uroporphyrinogen III cosynthase, EC 4.2.1.75) [Pisum sativum, Glycine max]; 4 porphobilinogen + H2O -> hydroxylmethylbilane + 4 NH3 [Pisum sativum, Glycine max]
Inhibitors (-): Ca2+ (CaCl2, weak) [Pisum sativum]; Co2+ (CoCl2, strong) [Pisum sativum]; Fe2+ (FeSO4, strong) [Pisum sativum]; Mg2+ (MgCl2, weak) [Pisum sativum]; Mn2+ (MnCl2; strong inhibition at submillimolar concentrations) [Pisum sativum]; Na+ (NaCl greater than 300 mM) [Pisum sativum]; NH4+ [Pisum sativum]; Zn2+ (ZnCl2, strong) [Pisum sativum]
Specific activity: 0.0813 µmol/min/mg [Pisum sativum]
Localisation: chloroplast [Pisum sativum]
Source tissue: callus [Glycine max]; leaf [Pisum sativum]
Subunits: monomer (1 * 45000, SDS-PAGE) [Pisum sativum]
Molecular weight: 45000 Da (1 * 45000, SDS-PAGE) [Pisum sativum]
pH optimum: 7.9-8.2 [Pisum sativum]
pH range: 6.5-9 (pH 6.5: 25% of maximal activity, pH 9.0: 50% of maximal activity) [Pisum sativum]
Storage: -20°C or 4°C, unstable, loss of activity after several days [Pisum sativum]; -20°C, crude plastide lysate is stable for at least 2 weeks [Pisum sativum]
Purification: dye-ligand affinity chromatography [Pisum sativum]
Names used: porphobilinogen deaminase [Pisum sativum]